Hyperphenylalaninemia, Non-Phenylketonuric
Organism: Homo sapiens
Source: DisGeNet, disease

Members (2):
1. PAH, QDPR